Ly6g: innate immunity interactions
Curated in InnateDB. Organism: Mus musculus.

Ly6g physically associates with Itgb2 (physical association). anti bait coimmunoprecipitation, mature neutrophil, bone marrow, PMID 22661700